Organism: Bos taurus
Type: enzyme
General function: Involved in calcium ion binding

Associated metabolites:
Calcium

Protein: PPP2R3A protein (gene PPP2R3A, UniProt A6QNV9, BMDBP02758)